Possible Homo sapiens genes, matched automatically to the figure's text: BMP7, HGF, TGFB1, SMAD2, SMAD3, STAT3, SMAD5, SMAD1, RHOA, ILK, CDH2, SMAD7, CDH1, CTNNB1, MTOR, GSK3B, MMP3, NEDD9, LPA, TH, TGFBI

Caption: Key events during the development of epithelial-to-mesenchymal transition (EMT) and target pathways for therapeutic use of natural plant compounds (NPCs). The diagram shows key essential steps for the EMT course. Briefly, BMP7 and hepatocyte growth factor (HGF) are responsible for maintaining the cellular epithelial phenotype. Both molecules maintain E-cadherin and Smads1, 5, 7 and 8 expressions, and block Smads 2 and 3. On the other hand, inflammatory conditions triggered by exogenous or endogenous factors lead to a dysregulation of Th17/Treg equilibrium with IL6 synthesis that stimulates NFκB and induces EMT. Advanced glycation end products (AGEs) induce proteins structural crosslink, stimulate inflammatory response (monocytes), oxidative stress and finally uprregulation of Snail, leading to EMT. These effects are mediated through specific receivers called RAGES. Reactive oxigen species (ROS) generate oxidation and stimulate TGF-β, αSMA, RAS/RAF/MEK/ERK cascade and matrix metalloproteinases (MMPs) upregulation initiating cell migration. TGF-β initiates the classic route of EMT induction overexpressing Snail, Slug, N-Cadherin, Smads 2 and 3 and downregulating E-Cadherin and Smads 1, 5, 7 and 8. TGF-β also stimulates RhoA/ROCK and finally NFκB. Growth factors also stimulate the RAS/RAF/MEK/ERK cascade and MMPs upregulation, again inducing cell migration and invasion. Likewise they stimulate the P13k/ integrin-linked kinase (ILK)/ protein kinase B (Akt) cascade and GSK3β is blocked. Inflammatory cytokines such as IL6 also stimulates signal transducer and activator of transcription 3 (STAT3), vascular endothelial growth factor (VEGF) and MMPs inducing migration, invasion and angiogenesis. Finally Notch-1C directly induces mesenchymal genes such as N-Cadherin. The numbers in green indicate where each NPC acts. Many of them have an effect on several molecules or pathways. Depending on the target route over which the corresponding NPC acts, we have defined the following groups (green numbers). Group 1 acts by increasing ZO-1 expression: (Plumbagin), Group 2 acts by decreasing IL-1β action: (Baicalin), Group 3 acts by blocking Smad 2/3 phosphorilation; Paeoniflorin, Eupatolide, Gallic acid, Cairicoside E. Group 4 acts by up-regulating E-cadherin expression: α-solanine, Osthole, coumarin, Betanin, Cinnamomum cassia extracts, Genisteín, Withaferin A, Gedunin, Celastrus orbiculatus extract, Celastrol, Black rice anthocyanins, Duchesnea extracts, Cordycepin, Nitidine chloride, Phoyunnanin E, Epicatechin-3-gallate, Honokiol, Gallic acid, Piperlongumine, Brusatol, Berberine. Group 5 acts by inhibiting NFk-β signaling: Honokiol, Parthenolide, Baicalin and baicalein Group 6 acts by inhibiting NEDD9/Rac1 signaling: Acid plectranthoic. Group 7 acts by blocking TGF-β-1 signaling: Cryptotanshinone, Resveratrol, Oximatrina, Ligustrazina, Osthole, coumarin, Codonolactone, Betanin, Tannic acid, Cinnamomum cassia extracts Cairicoside E, Gentiopicroside, Genistein, Paeoniflorin, Gambogic acid, Arctigenin, Curcumin, Baicalin and baicalein, Baicalin and Cairicoside-E. Group 8 acts by downregulating hedgehog (Hn) signaling: Resveratrol, Sedum sarmentosum Bunge and extract Nitidine chloride Group 9 acts by decreasing Twist and ZEB expression: Resveratrol, Paeoniflorin, Jatrophone, Gedunin, Nitidine chloride, Plumbagin, Honokiol, Phoyunnanin E, Gallic acid, Piperlongumine, Brusatol, Nimbolide, Baicalin and baicalein. Group 10 acts by downregulation Snail expression: Resveratrol, Osthole, coumarin, Paeoniflorin, Gedunin, Celastrol, Nitidine chloride, Plumbagin, Phoyunnanin E, Piperlongumine, Berberine and Nimbolide. Group 11 acts by Inhibit Nrf2-mediated oxidative stress signaling pathway: Betanin, Salvianolic-acid-A and Plumbagin. Group 12 acts by Suppressing focal adhesion kinase (FAK)/AKT signaling: Phoyunnanin, Epicatechin-3-gallate, Gigantol and Eupatolide. Group 13 acts by blocking P13K/Akt cascade: Berberine, Nimbolide, and Curcumin. Group 14 acts by blocking Wnt/β-catenin Wnt signaling: Withaferin A, Jatrophone, Ginsenoside-Rb1 and Withaferin-A. Group 15 acts by down-regulated β-Catenin expression: Celastrol, Sulforaphane, Arctigenin, Plumbagin, Curcumin and Luteolin. Group 16 acts by down-regulating MMPs expression: α-solanine, Resveratrol, Cinnamomum cassia extracts, Paeoniflorin and Celastrus orbiculatus extract. Group 17 acts by inhibiting IL-6 activity: Baicalin and Polyphyllin-I. Group 18 acts by blocking Notch-1 signaling: Gedunin, Nimboliden and Luteolin. Group 19 acts by down-regulating N-cadherin expression: Tannic acid, Paeoniflorin, Gedunin, Celastrus orbiculatus extract, Celastrol Duchesnea indica, Cordycepin, Nitidine chloride, Honokiol, Phoyunnanin E, Gigantol, Gallic acid, Berberine and Nimbolide. Group 20 acts by down-regulating Vimentin expression: α-solanine Tannic acid, Cinnamomum cassia extracts, Paeoniflorin, Withaferin A, Jatrophone, Gedunin, Celastrus orbiculatus extract, Celastrol Black rice anthocyanins, Duchesnea indica, Nitidine chloride, Plumbagin, Phoyunnanin E, Gigantol, Gallic acid, Berberine and Nimbolide. Group 21 acts by down-regulation Fibronectin expression: Tannic acid, Cinnamomum cassia extracts, Jatrophone, Withaferin A, Black rice anthocyanins, Duchesnea indica, Epicatechin-3-gallate, Gallic acid and Berberine. Group 22 acts by down-regulating α-SMA expression: Betanin, Celastrol and Salvianolic-acid-A. Group 23 acts by blocking extracellular signal-regulated kinase (ERK) signaling: Arctigenin, Gigantol, Eupatolide and Nimbolide. Group 24 acts by blocking STAT- 3 signaling: Honokiol and Polyphyllin-I. Group 25 acts by blocking mammalian target of rapamycin (mTOR) signaling: Nimbolide. Group 26 acts by suppressing the cav-1 phosphorylation, stabilizating β-catenin: curcumin.
Paper: Natural Plants Compounds as Modulators of Epithelial-to-Mesenchymal Transition. Lorena Avila-Carrasco, et al. Front Pharmacol. 2019;10:715. PMC6682706, F1
Pathway figure: Natural plant compounds and epithelial-to-mesenchymal transition
